Curated chemical-gene interactions, Comparative Toxicogenomics Database (part 1 of 2)
Organism: Homo sapiens

The compound results in decreased expression of mRNA:
- ADAM1A, AKR1C6P, AKR1C8, AKR7L, ALG1L9P, ANKRD20A12P, ANKRD20A9P, ANKRD36BP1, AQP7P1, ARHGAP27P1-BPTFP1-KPNA2P3, ARHGEF26-AS1, AZGP1P1, BEND3P3, BMS1P4, C10orf143, C2CD4D-AS1, C2orf92, C3orf85, CCDC18-AS1, CDKN2B-AS1, CEACAM22P, CES1P1, CLUHP3, CMAHP, CROCCP3, CRYZL2P, CTSLP2, DENND10P1, DNAJC27-AS1, DNM1P41, DPY19L2P2, ENTPD3-AS1, EOLA1-DT, EOLA2-DT, EP400P1, ERVK13-1, ESPNP, ESRG, FAM245A, FAM86B3P, FRG1JP, GARS1-DT, GCSHP3, GGT8P, GLUD1P3, GOLGA2P5, GREP1, GTF2H2B, GUSBP2, GUSBP3, HERC2P4, HERC2P7, HISLA, HLA-DRB6, HLA-H, HLA-J, HNF1A-AS1, HTATSF1P2, HULC, IQANK1, KCNQ1OT1, LASP1NB, LHX4-AS1, LINC00115, LINC00174, LINC00261, LINC00265, LINC00482, LINC00574, LINC00641, LINC00663, LINC00665, LINC00842, LINC00885, LINC00910, LINC00921, LINC00923, LINC00926, LINC00939, LINC00941, LINC00997, LINC00999, LINC01000, LINC01004, LINC01018, LINC01061, LINC01089, LINC01126, LINC01160, LINC01252, LINC01270, LINC01347, LINC01426, LINC01502, LINC01530, LINC01554, LINC01558, LINC01963, LINC02499, LINC02603, MALAT1, MAN1B1-DT, MAP4K3-DT, MBL1P, MEG3, MIR100HG, MIR4453HG, MIR600HG, MIR99AHG, MT1JP, MTMR9LP, MZF1-AS1, NDUFB2-AS1, NEAT1, NPY6RP, PCAT18, PDXDC2P, PFN1P2, PGM5P2, PMS2P9, POLR1A, PPIEL, PRICKLE2-AS1, PRKXP1, PSORS1C3, PTCSC3, PTGES2-DT, PVT1, PWARSN, RAMP2-AS1, RBM26-AS1, RNF5P1, RPL23AP87, RPL32P3, SCARNA17, SCART1, SLC25A25-AS1, SMG1P7, SMG7-AS1, SPDYE7P, STPG3-AS1, TAPT1-AS1, THUMPD3-AS1, TLR8-AS1, TMCC1-DT, TMEM198B, TPTEP1, TSIX, UBE2Q2P1, UGDH-AS1 (PMID 28991164)
- WAC-AS1, WASH5P, XIST, YY1P2, ZNF37BP, ZNF674-AS1, ZNF767P, ZNRF3-AS1 (PMID 28991164)
- ADH1B, ADRA1A, CABP4, CYP20A1, CYP27C1, CYP2E1, CYP4A11, CYP4A22, CYP4V2, CYP8B1, EPCIP, ESR1, ESR2, FCAR, GREB1, HSD17B3, HSD17B6, HSD3B1, IGF1, INS, KLK14, LILRA5, MT1B, MTRNR2L1, NR1I2, REXO1, RUBCN, RXRA, SLC16A2, SULT1B1, SULT1E1, TMEM212, VN1R2, WNT7B, ZNF486, ZNF793 (PMID 27091632)
- ACACA, CAT, CPT1A, CPT2 (PMID 38050659)
- ARG1, G6PC1 (PMID 32194361)

The compound results in increased expression of mRNA:
- CCZ1P-OR7E38P, CYP2D7, CYTOR, DANCR, DLGAP1-AS1, DRAIC, EPB41L4A-AS1, FBLL1, FGF7P6, FKBP9P1, GAS5, GIHCG, GOLGA2P7, GOLGA6L5P, GTF2IP4, GUCY2EP, H19, HCP5, HEIH, HSD17B7P2, IL10RB-DT, LINC00239, LINC00673, LINC00862, LINC00938, LINC01512, LINC01619, LSP1P4, LY6E-DT, LYPLAL1-AS1, MAFIP, MIR210HG, MIR4435-2HG, MSL3B, MT1DP, MT1L, OSER1-DT, PCAT6, PI4KAP2, RASA4CP, RCHY1, ROCK1P1, RP9P, RPL23AP7, RPSA2, RRN3P1, SEPTIN14P20, SERPINB9P1, SH3BP5-AS1, SNHG33, SNHG5, SNHG6, SNX29P2, STAG3L2, TEKT4P2, TNFRSF14-AS1, UBA6-DT, UCA1, URB1-DT, WASH2P, WASH3P, WASH8P, WHAMMP1, ZMIZ1-AS1 (PMID 28991164)
- ADRA2C, ADRB1, ADRB2, ALPI, BICDL2, CA12, CALCB, CALHM4, CYB5A, CYP21A2, CYP26A1, CYP26B1, CYP2A6, CYP2B7P, CYP2C8, CYP2C9, CYP3A43, CYP3A7, CYP4F22, CYP51A1, DIO1, HSD17B11, HSD17B14, HSD17B7, HSD3B7, HSDL1, HTR3A, HTRA3, LINC01587, MT3, POR, PRAMEF8, PTH2R, SLC51B, STC1, SULT1C2, TEF, THRSP, TMPRSS4 (PMID 27091632)
- FASN, GPX1, GSR, MLYCD, PPARG (PMID 38050659)
- CYP1A1, CYP2B6, CYP3A4, CYP3A5 (PMID 17084830)
- CYP7A1, S100P (PMID 32194361)

The compound results in decreased activity of protein:
- GLRA1, GLRA2, GLRA3 (PMID 22035056)
- DIO2, DIO3 (PMID 30561685)
- CYP2D6 (PMID 31278966)
- DIO1 (PMID 29228274)

The compound affects the expression of mRNA:
- ACACB, AHR, CD36, CYP2E1, NR1I3, PPARA (PMID 38050659)

The compound results in increased activity of protein:
- CASP3, CASP7 (PMID 17084830)
- CASP9 (PMID 22421270)
- NR1I2 (PMID 16565514)

The compound results in decreased expression of protein:
- BCL2, TH (PMID 21296133)
- CYP7A1 (PMID 32194361)

The compound binds to protein:
- GABRB1, GABRB3 (PMID 11489356)
- CAT (PMID 32278787)

The compound affects the localization of protein:
- CYCS, TP53 (PMID 21296133)

The compound affects the activity of protein:
- CYP1A1 (PMID 17084830)

The compound results in decreased phosphorylation of protein:
- GSK3B (PMID 21296133)

The compound results in increased expression of protein:
- S100P (PMID 32194361)

Interactions in context:
- [the compound co-treated with DEET] results in decreased expression of A1BG-AS1 mRNA (PMID 28991164)
- [the compound co-treated with DEET] results in decreased expression of ABCC6P1 mRNA (PMID 28991164)
- [the compound co-treated with DEET] results in decreased expression of ADAM1A mRNA (PMID 28991164)
- [the compound co-treated with DEET] results in decreased expression of ADORA2A-AS1 mRNA (PMID 28991164)
- [the compound co-treated with DEET] results in decreased expression of ADRA1A mRNA (PMID 27091632)
- [the compound co-treated with DEET] results in decreased expression of ADRA1B mRNA (PMID 27091632)
- [the compound co-treated with DEET] results in increased expression of ADRA2C mRNA (PMID 27091632)
- [the compound co-treated with DEET] results in increased expression of ADRB1 mRNA (PMID 27091632)
- [the compound co-treated with DEET] results in increased expression of ADRB2 mRNA (PMID 27091632)
- [the compound co-treated with DEET] results in decreased expression of AFDN-DT mRNA (PMID 28991164)
- [the compound co-treated with DEET] results in decreased expression of AFF1-AS1 mRNA (PMID 28991164)
- [the compound co-treated with DEET] results in decreased expression of AFG3L1P mRNA (PMID 28991164)
- [the compound co-treated with DEET] results in decreased expression of AKR1C8 mRNA (PMID 28991164)
- [the compound co-treated with DEET] results in decreased expression of AKR7L mRNA (PMID 28991164)
- [the compound co-treated with DEET] results in decreased expression of ALG1L9P mRNA (PMID 28991164)
- [the compound co-treated with DEET] results in increased expression of ALPI mRNA (PMID 27091632)
- the compound inhibits the reaction [Aldosterone results in increased expression of ALPL mRNA] (PMID 29149346)
- [the compound co-treated with DEET] results in decreased expression of ANKRD20A12P mRNA (PMID 28991164)
- [the compound co-treated with DEET] results in decreased expression of ANKRD20A9P mRNA (PMID 28991164)
- [the compound co-treated with DEET] results in decreased expression of ANKRD36BP1 mRNA (PMID 28991164)
- [the compound co-treated with DEET] results in decreased expression of APOC1P1 mRNA (PMID 28991164)
- [the compound co-treated with DEET] results in decreased expression of AQP7P1 mRNA (PMID 28991164)
- [the compound co-treated with DEET] results in decreased expression of AR mRNA (PMID 27091632)
- the compound inhibits the reaction [Dihydrotestosterone results in increased activity of AR protein] (PMID 28728110)
- [the compound co-treated with DEET] results in decreased expression of ARHGAP27P1-BPTFP1-KPNA2P3 mRNA (PMID 28991164)
- [the compound co-treated with DEET] results in decreased expression of ASB16-AS1 mRNA (PMID 28991164)
- [the compound co-treated with DEET] results in decreased expression of AZGP1P1 mRNA (PMID 28991164)
- [the compound co-treated with DEET] results in decreased expression of BAIAP2-DT mRNA (PMID 28991164)
- [the compound co-treated with DEET] results in decreased expression of BEND3P3 mRNA (PMID 28991164)
- [the compound co-treated with DEET] results in increased expression of BMS1P20 mRNA (PMID 28991164)
- [the compound co-treated with DEET] results in decreased expression of BMS1P4 mRNA (PMID 28991164)
- [the compound co-treated with DEET] results in increased expression of BRINP2 mRNA (PMID 27091632)
- [the compound co-treated with DEET] results in decreased expression of BTN2A3P mRNA (PMID 28991164)
- [the compound co-treated with DEET] results in decreased expression of C10ORF143 mRNA (PMID 28991164)
- [the compound co-treated with DEET] results in decreased expression of C2CD4D-AS1 mRNA (PMID 28991164)
- [the compound co-treated with DEET] results in decreased expression of C2ORF92 mRNA (PMID 28991164)
- [the compound co-treated with DEET] results in decreased expression of C3P1 mRNA (PMID 28991164)
- [the compound co-treated with DEET] results in increased expression of CA12 mRNA (PMID 27091632)
- [the compound co-treated with DEET] results in decreased expression of CABP4 mRNA (PMID 27091632)
- [the compound co-treated with DEET] results in increased expression of CALCB mRNA (PMID 27091632)
- [the compound co-treated with DEET] results in increased expression of CALHM4 mRNA (PMID 27091632)
- kenpaullone inhibits the reaction [the compound results in increased activity of CASP3 protein] (PMID 21296133)
- Lithium Chloride inhibits the reaction [the compound results in increased activity of CASP3 protein] (PMID 21296133)
- [the compound co-treated with DEET] results in decreased expression of CCDC144BP mRNA (PMID 28991164)
- [the compound co-treated with DEET] results in decreased expression of CCDC18-AS1 mRNA (PMID 28991164)
- [the compound co-treated with DEET] results in decreased expression of CCDC200 mRNA (PMID 28991164)
- [the compound co-treated with DEET] results in increased expression of CCZ1P-OR7E38P mRNA (PMID 28991164)
- [the compound co-treated with DEET] results in decreased expression of CDKN2B-AS1 mRNA (PMID 28991164)
- [the compound co-treated with DEET] results in decreased expression of CEACAM22P mRNA (PMID 28991164)
- [the compound co-treated with DEET] results in decreased expression of CES1P1 mRNA (PMID 28991164)
- [the compound co-treated with DEET] results in increased expression of CIDECP1 mRNA (PMID 28991164)
- [the compound co-treated with DEET] results in decreased expression of CLUHP3 mRNA (PMID 28991164)
- [the compound co-treated with DEET] results in decreased expression of CMAHP mRNA (PMID 28991164)
- [the compound co-treated with DEET] results in decreased expression of CROCCP2 mRNA (PMID 28991164)
- [the compound co-treated with DEET] results in decreased expression of CROCCP3 mRNA (PMID 28991164)
- [the compound co-treated with DEET] results in decreased expression of CRYZL2P mRNA (PMID 28991164)
- [the compound co-treated with DEET] results in decreased expression of CTSLP2 mRNA (PMID 28991164)
- [the compound co-treated with DEET] results in decreased expression of CUTALP mRNA (PMID 28991164)
- [the compound co-treated with DEET] results in increased expression of CYB5A mRNA (PMID 27091632)
- [the compound co-treated with DEET] results in increased expression of CYP1A1 mRNA (PMID 27091632)
- [the compound co-treated with DEET] results in increased expression of CYP1A2 mRNA (PMID 27091632)
- [the compound co-treated with DEET] results in decreased expression of CYP20A1 mRNA (PMID 27091632)
- [the compound co-treated with DEET] results in increased expression of CYP21A2 mRNA (PMID 27091632)
- [the compound co-treated with DEET] results in increased expression of CYP26A1 mRNA (PMID 27091632)
- [the compound co-treated with DEET] results in increased expression of CYP26B1 mRNA (PMID 27091632)
- [the compound co-treated with DEET] results in decreased expression of CYP27C1 mRNA (PMID 27091632)
- [the compound co-treated with DEET] results in increased expression of CYP2A6 mRNA (PMID 27091632)
- [the compound co-treated with DEET] results in increased expression of CYP2A7 mRNA (PMID 27091632)
- [the compound co-treated with DEET] results in increased expression of CYP2B6 mRNA (PMID 27091632)
- [the compound co-treated with DEET] results in increased expression of CYP2B7P mRNA (PMID 27091632, 28991164)
- [the compound co-treated with DEET] results in decreased expression of CYP2C19 mRNA (PMID 27091632)
- [the compound co-treated with DEET] results in increased expression of CYP2C8 mRNA (PMID 27091632)
- [the compound co-treated with DEET] results in increased expression of CYP2C9 mRNA (PMID 27091632)
- [the compound co-treated with DEET] results in decreased expression of CYP2E1 mRNA (PMID 27091632)
- [the compound co-treated with DEET] results in increased expression of CYP3A4 mRNA (PMID 27091632)
- the compound promotes the reaction [[CYP3A4 protein results in increased metabolism of Testosterone] which results in increased chemical synthesis of 6 beta-hydroxytestosterone] (PMID 17084830)
- the compound results in increased expression of and results in increased activity of CYP3A4 protein (PMID 17084830)
- [the compound co-treated with DEET] results in increased expression of CYP3A43 mRNA (PMID 27091632)
- [the compound co-treated with DEET] results in increased expression of CYP3A5 mRNA (PMID 27091632)
- [the compound co-treated with DEET] results in increased expression of CYP3A7 mRNA (PMID 27091632)
- [the compound co-treated with DEET] results in decreased expression of CYP46A1 mRNA (PMID 27091632)
- [the compound co-treated with DEET] results in decreased expression of CYP4A11 mRNA (PMID 27091632)
- [the compound co-treated with DEET] results in decreased expression of CYP4A22 mRNA (PMID 27091632)
- [the compound co-treated with DEET] results in decreased expression of CYP4F12 mRNA (PMID 27091632)
- [the compound co-treated with DEET] results in decreased expression of CYP4F2 mRNA (PMID 27091632)
- [the compound co-treated with DEET] results in increased expression of CYP4F22 mRNA (PMID 27091632)
- [the compound co-treated with DEET] results in decreased expression of CYP4V2 mRNA (PMID 27091632)
- [the compound co-treated with DEET] results in decreased expression of CYP8B1 mRNA (PMID 27091632)
- [the compound co-treated with DEET] results in increased expression of CYTOR mRNA (PMID 28991164)
- [the compound co-treated with DEET] results in increased expression of DANCR mRNA (PMID 28991164)
- [the compound co-treated with DEET] results in decreased expression of DENND10P1 mRNA (PMID 28991164)
- [the compound co-treated with DEET] results in increased expression of DIO1 mRNA (PMID 27091632)
- [the compound co-treated with DEET] results in decreased expression of DIO3OS mRNA (PMID 28991164)
- [the compound co-treated with DEET] results in decreased expression of DNAJC27-AS1 mRNA (PMID 28991164)
- [the compound co-treated with DEET] results in decreased expression of DNM1P41 mRNA (PMID 28991164)
- [the compound co-treated with DEET] results in decreased expression of DPY19L2P2 mRNA (PMID 28991164)
- [the compound co-treated with DEET] results in increased expression of DRAIC mRNA (PMID 28991164)
- [the compound co-treated with DEET] results in decreased expression of ENTPD3-AS1 mRNA (PMID 28991164)
- [the compound co-treated with DEET] results in decreased expression of EOLA1-DT mRNA (PMID 28991164)
- [the compound co-treated with DEET] results in decreased expression of EOLA2-DT mRNA (PMID 28991164)
- [the compound co-treated with DEET] results in decreased expression of EP400P1 mRNA (PMID 28991164)
- [the compound co-treated with DEET] results in increased expression of EPB41L4A-AS1 mRNA (PMID 28991164)
- [the compound co-treated with DEET] results in decreased expression of EPCIP mRNA (PMID 27091632)
- [the compound co-treated with DEET] results in decreased expression of ERVK13-1 mRNA (PMID 28991164)
- [the compound co-treated with DEET] results in decreased expression of ESPNP mRNA (PMID 28991164)
- [the compound co-treated with DEET] results in decreased expression of ESR1 mRNA (PMID 27091632)
- [the compound co-treated with DEET] results in decreased expression of ESR2 mRNA (PMID 27091632)
- [the compound co-treated with DEET] results in decreased expression of ESRG mRNA (PMID 28991164)
- [the compound co-treated with DEET] results in increased expression of EXOC3-AS1 mRNA (PMID 28991164)
- [the compound co-treated with DEET] results in decreased expression of F11-AS1 mRNA (PMID 28991164)
- [the compound co-treated with DEET] results in decreased expression of FAHD2CP mRNA (PMID 28991164)
- [the compound co-treated with DEET] results in decreased expression of FAM153CP mRNA (PMID 28991164)
- [the compound co-treated with DEET] results in decreased expression of FAM245A mRNA (PMID 28991164)
- [the compound co-treated with DEET] results in decreased expression of FAM41C mRNA (PMID 28991164)
- [the compound co-treated with DEET] results in decreased expression of FAM86B3P mRNA (PMID 28991164)
- [the compound co-treated with DEET] results in increased expression of FAM86DP mRNA (PMID 28991164)
- [the compound co-treated with DEET] results in decreased expression of FAM86EP mRNA (PMID 28991164)
- [the compound co-treated with DEET] results in increased expression of FAM86FP mRNA (PMID 28991164)
- [the compound co-treated with DEET] results in increased expression of FBLL1 mRNA (PMID 28991164)
- [the compound co-treated with DEET] results in increased expression of FGF7P6 mRNA (PMID 28991164)
- [the compound co-treated with DEET] results in increased expression of FKBP9P1 mRNA (PMID 28991164)
- [the compound co-treated with DEET] results in decreased expression of FRG1HP mRNA (PMID 28991164)
- [the compound co-treated with DEET] results in decreased expression of FRG1JP mRNA (PMID 28991164)
- [the compound co-treated with DEET] results in decreased expression of FTX mRNA (PMID 28991164)
- the compound promotes the reaction [tetramethylenedisulfotetramine inhibits the reaction [gamma-Aminobutyric Acid results in increased activity of [GABRA1 protein binds to GABRB2 protein binds to GABRG2 protein alternative form]]] (PMID 29038840)
- the compound results in decreased activity of [GABRA1 protein binds to GABRB1 binds to GABRG2 protein alternative form] (PMID 29038840)
- the compound results in decreased activity of [GABRA1 protein binds to GABRB2 binds to GABRG2 protein alternative form] (PMID 29038840)
- the compound results in decreased activity of [GABRA1 protein binds to GABRB3 binds to GABRG2 protein alternative form] (PMID 29038840)
- the compound results in decreased activity of [GABRA2 protein binds to GABRB2 binds to GABRG2 protein alternative form] (PMID 29038840)
- the compound results in decreased activity of [GABRA2 protein binds to GABRB3] (PMID 29038840)
- the compound results in decreased activity of [GABRA2 protein binds to GABRB3 binds to GABRG2 protein alternative form] (PMID 29038840)
- the compound results in decreased activity of [GABRA4 protein binds to GABRB3 binds to GABRD protein] (PMID 29038840)
- the compound results in decreased activity of [GABRA4 protein binds to GABRB3 binds to GABRG2 protein alternative form] (PMID 29038840)
- the compound results in decreased activity of [GABRA6 protein binds to GABRB1 binds to GABRG2 protein alternative form] (PMID 29038840)
- the compound results in decreased activity of [GABRA6 protein binds to GABRB2 binds to GABRG2 protein alternative form] (PMID 29038840)
- the compound results in decreased activity of [GABRA6 protein binds to GABRB3 binds to GABRG2 protein alternative form] (PMID 29038840)
- the compound inhibits the reaction [1-(4-ethynylphenyl)-4-propyl-2,6,7-trioxabicyclo(2.2.2)octane binds to GABRB3 protein] (PMID 11312652)
- [the compound co-treated with DEET] results in decreased expression of GARS1-DT mRNA (PMID 28991164)
- [the compound co-treated with DEET] results in increased expression of GAS5 mRNA (PMID 28991164)
- [the compound co-treated with DEET] results in decreased expression of GAS6-AS1 mRNA (PMID 28991164)
- [the compound co-treated with DEET] results in increased expression of GBP1P1 mRNA (PMID 28991164)
- [the compound co-treated with DEET] results in decreased expression of GCSHP3 mRNA (PMID 28991164)
- [the compound co-treated with DEET] results in decreased expression of GHR mRNA (PMID 27091632)
- [the compound co-treated with DEET] results in increased expression of GIHCG mRNA (PMID 28991164)
- [the compound co-treated with DEET] results in decreased expression of GLUD1P3 mRNA (PMID 28991164)
- [the compound co-treated with DEET] results in decreased expression of GOLGA2P5 mRNA (PMID 28991164)
- [the compound co-treated with DEET] results in increased expression of GOLGA2P7 mRNA (PMID 28991164)
- [the compound co-treated with DEET] results in decreased expression of GOLGA8IP mRNA (PMID 28991164)
- [the compound co-treated with DEET] results in decreased expression of GOLGA8S mRNA (PMID 28991164)
- [the compound co-treated with DEET] results in decreased expression of GOLGA8T mRNA (PMID 28991164)
- the compound results in increased activity of and results in increased secretion of GPT protein (PMID 35850439)
- [imidacloprid co-treated with the compound co-treated with Glyphosate] results in increased activity of and results in increased secretion of GPT protein (PMID 35850439)
- [the compound co-treated with DEET] results in decreased expression of GREB1 mRNA (PMID 27091632)
- [the compound co-treated with DEET] results in decreased expression of GREP1 mRNA (PMID 28991164)
- [the compound co-treated with DEET] results in decreased expression of GSG1 mRNA (PMID 27091632)
- GSK3B protein affects the susceptibility to the compound (PMID 21296133)
- kenpaullone inhibits the reaction [the compound results in decreased phosphorylation of GSK3B protein] (PMID 21296133)
- Lithium Chloride inhibits the reaction [the compound results in decreased phosphorylation of GSK3B protein] (PMID 21296133)
- [the compound co-treated with DEET] results in increased expression of GSTA2 mRNA (PMID 27091632)
- [the compound co-treated with DEET] results in decreased expression of GTF2H2B mRNA (PMID 28991164)
- [the compound co-treated with DEET] results in increased expression of GTF2IP4 mRNA (PMID 28991164)
- [the compound co-treated with DEET] results in decreased expression of GUSBP11 mRNA (PMID 28991164)
- [the compound co-treated with DEET] results in decreased expression of GUSBP14 mRNA (PMID 28991164)
- [the compound co-treated with DEET] results in decreased expression of GUSBP17 mRNA (PMID 28991164)
- [the compound co-treated with DEET] results in decreased expression of GUSBP2 mRNA (PMID 28991164)
- [the compound co-treated with DEET] results in decreased expression of GUSBP3 mRNA (PMID 28991164)
- [the compound co-treated with DEET] results in increased expression of H19 mRNA (PMID 28991164)
- [the compound co-treated with DEET] results in increased expression of HCG26 mRNA (PMID 28991164)
- [the compound co-treated with DEET] results in decreased expression of HCG27 mRNA (PMID 28991164)
- [the compound co-treated with DEET] results in increased expression of HCP5 mRNA (PMID 28991164)
- [the compound co-treated with DEET] results in decreased expression of HECTD2-AS1 mRNA (PMID 28991164)
- [the compound co-treated with DEET] results in increased expression of HEIH mRNA (PMID 28991164)
- [the compound co-treated with DEET] results in decreased expression of HERC2P4 mRNA (PMID 28991164)
- [the compound co-treated with DEET] results in decreased expression of HERC2P7 mRNA (PMID 28991164)
- [the compound co-treated with DEET] results in decreased expression of HISLA mRNA (PMID 28991164)
- [the compound co-treated with DEET] results in decreased expression of HLA-DRB6 mRNA (PMID 28991164)
- [the compound co-treated with DEET] results in decreased expression of HLA-H mRNA (PMID 28991164)
- [the compound co-treated with DEET] results in decreased expression of HLA-J mRNA (PMID 28991164)
- [the compound co-treated with DEET] results in decreased expression of HLA-L mRNA (PMID 28991164)
- [the compound co-treated with DEET] results in decreased expression of HMGCS2 mRNA (PMID 27091632)
- [the compound co-treated with DEET] results in decreased expression of HNF1A-AS1 mRNA (PMID 28991164)
- [the compound co-treated with DEET] results in decreased expression of HSD11B1 mRNA (PMID 27091632)
- [the compound co-treated with DEET] results in increased expression of HSD17B11 mRNA (PMID 27091632)
- [the compound co-treated with DEET] results in decreased expression of HSD17B13 mRNA (PMID 27091632)
- [the compound co-treated with DEET] results in increased expression of HSD17B14 mRNA (PMID 27091632)
- [the compound co-treated with DEET] results in decreased expression of HSD17B3 mRNA (PMID 27091632)
- [the compound co-treated with DEET] results in decreased expression of HSD17B6 mRNA (PMID 27091632)
- [the compound co-treated with DEET] results in decreased expression of HSD3B1 mRNA (PMID 27091632)
- [the compound co-treated with DEET] results in increased expression of HSDL1 mRNA (PMID 27091632)
- [the compound co-treated with DEET] results in decreased expression of HTATSF1P2 mRNA (PMID 28991164)

Compound: fipronil (MeSH C082360)
